The NFAT structure
Primers on Molecular Pathways – The NFAT Transcription Pathway in Pancreatic Cancer. Alexander König, et al. Pancreatology. 2010 Oct;10(4):416-422. PMC3114309, F1

a The NFAT structure. The domains depicted are retained in NFATc1 and NFATc2 isoforms. The N-terminal homology region (NHR) comprises the transactivation domain (TAD), the calcineurin docking sites (a, b), the nuclear localization sequence (NLS), the serine-rich regions SRR1–3 and the serine/proline-rich motifs SP1–3. Blue circles indicate phosphate groups in the SRR and SP domains that are removed by calcineurin. The red circle in the SRR-2 region indicates a calcineurin independent phosphorylation site with unclear function. RHR = Rel-like homology region. b The NFAT regulatory loop. A rise in intracellular Ca2+ levels leads to stepwise activation of the phosphatase calcineurin, which dephosphorylates multiple phosphoserines on NFAT proteins, leading to the rapid translocation from the cytoplasm into the nucleus. NFAT proteins bind DNA target sequences in cooperation with partnering transcription factors (TF). Nuclear export is induced by rephosphorylation of the N-terminus of NFAT proteins by specific kinases such as GSK3β, CK1 and DYRK1. c Signal integration by NFAT and partner transcription factors. Activated NFAT factors rapidly bind to and induce transcription from a consensus (GGAAA–) promoter sequence localized within the serum responsive element of the c-Myc promoter. NFAT binding to this promoter region enhances the net histone acetylase activity associated with the c-Myc promoter and subsequently allows recruitment of a second Ras-MAPK signaling regulated transcription factor (ELK-1) to induce c-Myc expression.

Automatic matches of the figure's words to Homo sapiens gene names (unchecked): TF, SP1, SP2, SP3
